XXYLT1
Type: protein
Organism: Homo sapiens
Identifier: Q8NBI6
Protein name: Xyloside xylosyltransferase 1

Targets:
- XXYLT1 up-regulates NOTCH (protein family) by binding. PMID 22117070
- XXYLT1 up-regulates NOTCH1 by binding. PMID 22117070